Function of exosomal circRNAs in tumorigenesis
Exosomal circular RNAs in tumor microenvironment: An emphasis on signaling pathways and clinical opportunities. Junshu Li, et al. MedComm (2020). 2024 Dec;5(12). PMC11586091, F3

Function of exosomal circRNAs in tumorigenesis. Exosomal circRNAs can regulate the activity of downstream target genes and signaling pathways, subsequently affecting various tumor‐related biological processes, including proliferation, metastasis, EMT progression, angiogenesis, glycolysis, autophagy, and drug resistance

Candidate Homo sapiens genes, from OCR of the figure and alias matching: PDK2, KDR, MTOR, MIR1265, PFKFB2, BPTF, TMED10, RSF1, MTA2, E2F2, ARHGAP24, USP10, ANXA2, MIR637
